Pathway figure: Alpha-KG homeostasis and m6A regulation
Paper: N6-methyladenosine and its epitranscriptomic effects on hematopoietic stem cell regulation and leukemogenesis. Kao-Jung Chang, et al. Mol Med. 2024;30(NA). PMC11536562, F2
Text mining of the figure suggests these Homo sapiens genes: IDH1, FTO, PFKP, CEBPA, MYC, LDHB

Caption: α-KG homeostasis and m6A regulation. In normal conditions, IDH converts isocitric acid to α-KG, which is a cofactor of TET2 demethylase and m6A eraser FTO. Active TET2 participates in DNA demethylation and gene activation. IDH1 R132H and IDH2 R172K mutations produce the 2HG oncometabolite instead of α-KG, which inhibits TET2 and leads to hypermethylated DNA resulting in the downregulation of tumor suppressor gene expression. 2HG production also leads to FTO inactivation resulting in the accumulation of m6A modification on oncogenic mRNAs, promoting their degradation and displaying anti-leukemia potential. In short, 2HG can exhibit both pro-leukemia and anti-leukemia effects through activating distinct pathways
